Category: MITOCHONDRIAL NEUROGASTROINTESTINAL ENCEPHALOPATHY SYNDROME
Organism: Homo sapiens
Source: DisGeNet, disease

Members (3):
1. POLG, RRM2B, TYMP